ICAM1
Type: protein
Organism: Homo sapiens
Identifier: P05362
Protein name: Intercellular adhesion molecule 1

Targets:
1. ICAM1 up-regulates Chemotaxis (phenotype) (indirect). PMID 23994464
2. ICAM1 up-regulates ITGAX by binding. PMID 7679388